Pathway: malonyl-CoA biosynthesis
Organism: Proteus mirabilis (strain HI4320)

Class: Lipid metabolism

Sub-pathway: malonyl-CoA from acetyl-CoA
Step 1 of 1: Acetyl-coenzyme A carboxylase carboxyl transferase subunit beta, gene accD (PMI1787), UniProt B4EZF5, EC 2.1.3.15
  N(6)-carboxybiotinyl-L-lysyl-[protein] + acetyl-CoA = N(6)-biotinyl-L-lysyl-[protein] + malonyl-CoA [RHEA:54728]
  Cofactors: Zn(2+)
  Location: Cytoplasm
  Evidence for the pathway: by sequence model
